Arginine ADP-riboxanation of CASP8 by by C.violaceum CopC blocks CASP8 activity and extrinsic apoptosis (Human)
Organism: Homo sapiens, Chromobacterium violaceum ATCC 12472
Type: Gene Ontology causal activity model
Gene products: CALM1, CASP8, copC

Activities:
1. calmodulin binding, enabled by copC [PMID 35338844, PMID 35446120]
   input: CALM1 [PMID 35338844, PMID 35446120]
   occurs in: host cell cytoplasm [GO_REF:0000024]
   part of: symbiont-mediated perturbation of host programmed cell death [PMID 35338844, PMID 35446120]
   directly positively regulates (+) step 2 (copC ADP-riboxanase-[protein] activity) [PMID 35338844, PMID 35446120]

2. ADP-riboxanase-[protein] activity, enabled by copC [PMID 35338844, PMID 35446120]
   input: CASP8 [PMID 35338844, PMID 35446120]
   occurs in: host cell cytoplasm [GO_REF:0000024]
   part of: symbiont-mediated perturbation of host programmed cell death [PMID 35338844, PMID 35446120]
   directly negatively regulates (-) step 3 (CASP8 cysteine-type endopeptidase activity) [PMID 35338844, PMID 35446120]

3. cysteine-type endopeptidase activity, enabled by CASP8 [PMID 16916640]
   occurs in: cytosol [PMID 17167422]
   part of: extrinsic apoptotic signaling pathway [PMID 21785459, PMID 35446120]